References for The Membrane Protein Insertion Fusion Partner (MPI-FP) Family (TC 9.A.65)
============================================================

Jung, Y., H. Jung, and D. Lim. (2015). Bacteriophage membrane protein P9 as a fusion partner for the efficient expression of membrane proteins in Escherichia coli. Protein Expr Purif 116: 12-18.